Istradefylline (JAN/USAN/INN)
KEGG drug D04641
Also called: Nourianz (TN); Nouriast (TN)

Properties
  Formula: C20H24N4O4
  Exact mass: 384.1798
  Mol weight: 384.43

Efficacy
  Antiparkinsonian, Adenosine A2A receptor antagonist

Diseases
  Parkinson's disease

Targets
  ADORA2A

Pathways of the targets
  Neuroactive ligand-receptor interaction (hsa04080)
  Parkinson disease (hsa05012)

Metabolism
  Enzyme: CYP1A1, CYP3A4, CYP3A5

Interactions
  CYP inhibition: CYP3A4, CYP3A5
  Transporter inhibition: ABCB1

Class
  Neuropsychiatric agent
  DG01967  Antiparkinson agent
  DG01613  Xantine-type antiparkinsonian agent
  Metabolizing enzyme substrate
  DG01891  CYP1A1 substrate
  DG01633  CYP3A/CYP3A4 substrate
  DG02913  CYP3A4 substrate
  DG02925  CYP3A5 substrate
  Metabolizing enzyme inhibitor
  DG02852  CYP3A/CYP3A4 inhibitor
  DG01522  CYP3A4 inhibitor
  DG01915  CYP3A5 inhibitor
  Transporter inhibitor
  DG01622  ABCB1 inhibitor

Classification
  Anatomical Therapeutic Chemical (ATC) classification > N NERVOUS SYSTEM > N04 ANTI-PARKINSON DRUGS > N04C OTHER ANTIPARKINSON DRUGS > N04CX Other antiparkinson drugs > N04CX01 Istradefylline
  USP drug classification > Antiparkinson Agents > Antiparkinson Agents, Other > Istradefylline
  Therapeutic category of drugs in Japan > 1  Agents affecting nervous system and sensory organs > 11  Agents affecting central nervous system > 116  Antiparkinsonian agents > 1169  Others
  Drug groups > Neuropsychiatric agent > DG01967  Antiparkinson agent > DG01613  Xantine-type antiparkinsonian agent
  Drug groups > Metabolizing enzyme substrate > DG01891  CYP1A1 substrate
  Drug groups > Metabolizing enzyme substrate > DG01633  CYP3A/CYP3A4 substrate > DG02913  CYP3A4 substrate
  Drug groups > Metabolizing enzyme substrate > DG02925  CYP3A5 substrate
  Drug groups > Metabolizing enzyme inhibitor > DG02852  CYP3A/CYP3A4 inhibitor > DG01522  CYP3A4 inhibitor
  Drug groups > Metabolizing enzyme inhibitor > DG01915  CYP3A5 inhibitor
  Drug groups > Transporter inhibitor > DG01622  ABCB1 inhibitor
  Drug classes > Neuropsychiatric agent > DG01967  Antiparkinson agent
  Target-based classification of drugs > G Protein-coupled receptors > Rhodopsin family > Adenosine > ADORA2A
  New drug approvals in the USA [br08319.html] > New molecular entities and new therapeutic biological products
  New drug approvals in Japan [br08318.html] > Drugs with new active ingredients
  New drug approvals in the USA, Europe and Japan [br08328.html] > Approval dates by FDA, EMA and PMDA
  Drug metabolizing enzymes and transporters [br08309.html] > Drug metabolizing enzymes
  Drug metabolizing enzymes and transporters [br08309.html] > Drug transporters

Comment
  Treatment of the symptoms of Parkinson's disease
  Therapeutic category: 1169
  ATC code: N04CX01
  Product: D04641<JP/US>

Cross-references
  CAS: 155270-99-8
  PubChem: 47206484
  PDB-CCD: JQ9[PDBj]
  LigandBox: D04641
